Complex: FTS-Hook-FHIP cargo adaptor complex, FHIP1A-HOOK1/3 variant
Organism: Homo sapiens
Complex Portal accession: CPX-2353
Also called: FHF complex; Fused toes homolog-Hook-FHIP complex

Adaptor complex required for dynein-dynactin-dependent retrograde intracellular transport, the formation of distinct cargo adaptor complex variants enable dynein to be linked to different cellular cargoes.

Gene Ontology: FHF complex (GO:0070695); protein transport along microtubule (GO:0098840); microtubule binding (GO:0008017); dynein complex binding (GO:0070840)

Components:
- FHIP1A (FHF complex subunit HOOK-interacting protein 1A, UniProt Q05DH4)
- HOOK3 (Protein Hook homolog 3, UniProt Q86VS8)
- AKTIP (AKT-interacting protein, UniProt Q9H8T0)
- HOOK1 (Protein Hook homolog 1, UniProt Q9UJC3)

hu.MAP: huMAP3_03865.1
Evidence: biological system reconstruction evidence based on inference from background scientific knowledge used in manual assertion (ECO:0005547)
References: PMID 32073997, PMID 34882091